Type: protein
Organism: Homo sapiens

Targets:
- [this protein] up-regulates the activity of GNA11 by binding. PMID 35302493
- [this protein] up-regulates the activity of GNA14 by binding. PMID 31160049, PMID 35302493
- [this protein] up-regulates the activity of GNA15 by binding. PMID 37742189, PMID 35302493
- [this protein] up-regulates the activity of GNAI1 by binding. PMID 31160049, PMID 35302493
- [this protein] up-regulates the activity of GNAI2 by binding. PMID 35302493
- [this protein] up-regulates the activity of GNAI3 by binding. PMID 31160049
- [this protein] up-regulates the activity of GNAO1 by binding. PMID 35302493, PMID 37742189
- [this protein] up-regulates the activity of GNAQ by binding. PMID 31160049, PMID 37742189, PMID 35302493
- [this protein] up-regulates the activity of GNAS by binding. PMID 35302493
- [this protein] up-regulates the activity of GNAZ by binding. PMID 35302493

Regulator: CHRM1
Identifier: P11229
Protein name: Muscarinic acetylcholine receptor M1